CC for complexes 3
Organism: Saccharomyces cerevisiae S288C
Type: Gene Ontology causal activity model

Activities:
1. activity of CPX-1800 [PMID 41807049]
   part of: regulation of translation by machinery localization (input DEF1; ends in ribosome) [PMID 41807049]
Other statements:
- CPX-1323 (located in cytosol) [PMID 21807993]
- CPX-1635 (located in cytosol) [PMID 2034682]
- CPX-1636 (located in cytosol) [PMID 8232541]
- CPX-1649 (located in nucleus) [PMID 15565172]
- CPX-1651 (part of spliceosomal complex) [PMID 12970570]
- CPX-1659 (located in nucleus) [PMID 19679665]
- CPX-1660 (located in nucleus) [PMID 11839796]
- CPX-1674 (located in fungal-type vacuole membrane) [PMID 12364329]
- CPX-1685 (located in nucleus) [PMID 10982824]
- CPX-1686 (located in nucleoplasm) [PMID 14718168]
- CPX-1686 (part of nuclear pore) [PMID 14718168]
- CPX-1699 (located in nucleus) [PMID 2569741]
- CPX-1700 (located in nucleus) [PMID 2569741]
- CPX-1701 (located in nucleus) [PMID 1849457]
- CPX-1702 (located in nucleus) [PMID 8319908]
- CPX-1705 (located in site of polarized growth) [PMID 16107882]
- CPX-1712 (located in septin ring) [PMID 12058072]
- CPX-1800 (located in cytoplasm) [PMID 11889048]
- CPX-1800 (located in nucleus) [PMID 21406554]
- CPX-1869 (located in nucleolar chromatin) [PMID 10811823]
- CPX-1888 (located in chromatin) [PMID 12183366]
- CPX-1889 (located in chromatin) [PMID 12183366]
- CPX-1900 (located in mitotic spindle) [PMID 19158380]
- CPX-1947 (located in cytoplasm) [GO_REF:0000036]
- CPX-2267 (located in cytosol) [PMID 9295278]
- CPX-2895 (located in cytosol) [PMID 9295278]
- CPX-2911 (located in chromatin) [PMID 29058668]
- CPX-2921 (located in cytosol) [PMID 15020711]
- CPX-2923 (located in cytosol) [PMID 15020711]
- CPX-3069 (located in cytosol) [PMID 21070972]
- CPX-3069 (located in mitochondrion) [PMID 21070972]
- CPX-3188 (located in cellular bud tip) [PMID 16166638]
- CPX-3234 (located in nucleus) [PMID 14747994]
- CPX-3241 (located in cytoplasm) [PMID 11080155]
- CPX-3241 (located in nucleus) [PMID 11080155]
- CPX-3244 (located in cytosol) [PMID 38102142]
- CPX-3250 (located in nuclear replication fork) [PMID 19910927]
- CPX-335 (located in nucleus) [PMID 1849457]
- CPX-336 (located in nucleus) [PMID 1427070]
- CPX-337 (located in nucleus) [PMID 1849457]
- CPX-339 (located in nucleus) [PMID 8319908]
- CPX-342 (located in nucleus) [PMID 2569741]
- CPX-535 (located in Golgi apparatus) [PMID 9335339]
- CPX-535 (located in vacuole) [PMID 9335339]
- CPX-568 (located in chromatin) [PMID 30239791]
- CPX-693 (located in nucleus) [PMID 10704439]
- CPX-737 (located in nucleolus) [PMID 22085967]
- CPX-962 (located in nucleus) [PMID 15879521]
- CPX-995 (located in cytoplasm) [PMID 21183954]
- CPX-995 (located in nucleus) [PMID 16564010]

Gene products: CPX-1323, CPX-1635, CPX-1636, CPX-1649, CPX-1651, CPX-1659, CPX-1660, CPX-1674, CPX-1685, CPX-1686, CPX-1699, CPX-1700, CPX-1701, CPX-1702, CPX-1705, CPX-1712, CPX-1800, CPX-1869, CPX-1888, CPX-1889, CPX-1900, CPX-1947, CPX-2267, CPX-2895, CPX-2911, CPX-2921, CPX-2923, CPX-3069, CPX-3188, CPX-3234, CPX-3241, CPX-3244, CPX-3250, CPX-335, CPX-336, CPX-337, CPX-339, CPX-342, CPX-535, CPX-568, CPX-693, CPX-737, CPX-962, CPX-995, DEF1